Protein complexes predicted from mass spectrometry experiments, hu.MAP 3.0, confidence level 4 of 6 (1 is the highest)
Organism: Homo sapiens

Complex 09450.1: RBM25, JMJD6, PRPF38A, PUF60
Complex 09451.1: TAF4, SUPT3H, TAF5L, SUPT7L, TAF1, TAF6, TAF10, TAF5, TAF13, TAF11, TAF7, TAF12, TAF9, TAF7L, TAF3, TAF2, TAF8, TADA2B, SUPT20H, TAF4B, TADA1, SPATA25, TAF9B, ENY2, USP22
Complex 09452.1: AFG2A, AFG2B, CINP, AIRIM
Complex 09453.1: IVD, KIR3DL2, PDLIM4
Complex 09454.1: FBLL1, IREB2, ZNF672, UNC50, ZNF384, LIN28A
Complex 09455.1: MYH1, MYH2
Complex 09456.1: PCDHGB4, PCDHB14, PCDHGB7, PCDHGB6, PCDHGB5, PCDHGB3, PCDHGB2, PCDHGA10, PCDHA9, PCDHA11
Complex 09457.1: KIF1C, NEMF, C19orf47
Complex 09458.1: SPRY2, EPHX1, MFSD8
Complex 09459.1: PPP1R15B, CYP19A1, SNX14
Complex 09460.1: GOLGA8J, Q08AF8, FAM199X
Complex 09461.1: ARHGEF11, OBSL1, GMPPA, PAK5
Complex 09462.1: DTX3, CHFR, GGNBP2, CIAO3
Complex 09463.1: RBM6, ZNF638, CCDC70, RBM12B, PPHLN1, NCOA5, SLTM
Complex 09464.1: TK2, EPM2A, NHLRC1
Complex 09465.1: BMP7, TAFAZZIN, TXNDC16
Complex 09466.1: PPM1G, RBP1, H2AZ1, MCM4, MCM2, P62807, SSRP1, MCM6, ARID5B, GON4L, HDIP1, MIER3, MIER1, H2BC26, BAHD1, H2BC1, TONSL, CRAMP1, H2BC13, H2AJ, ANP32E, MACROH2A2, CDYL
Complex 09467.1: SAFB2, SAFB, CCDC70, RBMXL1
Complex 09468.1: KBTBD8, KBTBD7, AGAP3, TEFM
Complex 09469.1: CTSA, GLB1, KHK, KLHDC9
Complex 09470.1: ODC1, TCHH, PTGR1, RGN, NSMAF, OAZ3
Complex 09471.1: INKA1, LIME1, CALHM2
Complex 09472.1: AHSA1, AGK, TIMM10B
Complex 09473.1: P47929, EPPK1
Complex 09474.1: EFNA4, NR6A1, RUNDC1
Complex 09475.1: FIBP, TMEM94, C2CD5, CABLES2
Complex 09476.1: RFC4, RFC2, RFC5, ATAD5, ESF1
Complex 09477.1: TLDC2, ATP6V1G1, ATP6AP2, RAPGEF3, ATP6V1G2, VDR, ATP6V1B1, ATP6V1B2, ATP6V1C1, ATP6V1E1, ATP6V1A, ATP6V0D1, TCIRG1, ATP6V1F, KIAA2013, ATP6V0D2, ATP6V1C2, NCOA7, ATP6V0A1, ATP6V1E2, ATP6V1G3, ROGDI, TBC1D24, DMXL1, WDR7, ATP6V1D
Complex 09478.1: SCO2, NUBPL, NUBP2
Complex 09479.1: TFAM, ZNF672, CDC42BPA, ZNF57, KCTD17, FAM89A, REPIN1, NLRP1, THAP9, ZNF358, KCTD5, POLK
Complex 09480.1: PPY, GNG10, GNB2, GNG5, GNA13, Q8WTQ1
Complex 09481.1: SMPD2, CD300C
Complex 09482.1: MYL9, TMEM68, TCEAL2
Complex 09483.1: MRPL45, MSI1, PTCD1, MRPL33, NME6, TRUB2, MRPL3, MRPL19, MRPL12, MRPS6, MRPL28, MRPL49, MRPL58, OXA1L, RBMS2, MRPL23, PIGY, MRPL51, MRPL2, RPUSD3, MRPL54, MRPL14, RBMS3, MRPL21, MRPL55, MRPL10, MRPL52, MCAT, MRPL41, RBIS, MRPL50, MRPL43, ACOT4, GADD45GIP1, MRPL30, MRPL24, RPUSD4, MSI2, MRPL38, MTERF3, MALSU1, MRPL53, RCC1L, MRPL34, MRPL57, MRPL32, MRPL20, MRPL13, MRPL9, MRPL4, MRPL1, MRPL37, MRPL18, MRPL44, MRM3, MRPL47, MRPS30, NGRN, MRPL40, MRPL17, DDX28, MRPS18A, MRPL22, MRPL16, CDKN2AIP, MRPL39, FASTKD2, MRPL35, MRPL15, MRPL27, SLC25A10, YARS2, MRPL11, MRPL42
Complex 09484.1: ENTREP3, ENTREP1, RHBDD3
Complex 09485.1: RHOG, PREX2
Complex 09486.1: SOWAHB, DIAPH1, DCAF7, SOWAHA, SOWAHC, KIF21A, ZNF503, HIPK2, C16orf95, ZNF703
Complex 09487.1: SSC5D, EXOC3, GCC2
Complex 09488.1: MT-ATP8, ATP5ME, TAS2R41, PTH2, PIGM, PILRB
Complex 09489.1: CCIN, KLHL12, KLHL26, NUDCD3, KLHL28, KLHL13, KLHL20, KLHL27
